Possible Homo sapiens genes, matched automatically to the figure's text: GRB2, LAT, PC, LAIR1, LILRB1, LCK, ZAP70, SYK, FYN

Caption: NK cell activating and inhibitory receptors and their downstream signaling molecules. Signaling pathways downstream of activating NK cell receptors typically lead to NK cell cytotoxic responses and/or cytokine production. Central molecules involved in NK cell activation are often downregulated in the tumor microenvironment. These molecules include: CD3ζ, an adaptor molecule coupled to several activating receptors; contains an immunoreceptor tyrosine-based activation motif (ITAM) that becomes phosphorylated by Src family kinases upon engagement of activating receptor(s) by its ligands; Lck kinase that phosphorylates ITAMs of CD3ζ and FcεRIγ adaptor molecules; Syk kinase that is recruited to phosphorylated ITAMs and mediates downstream signaling; additional downstream molecules such as Vav, PI3K or PLCγ. Inhibitory NK cell receptors contain immunoreceptor tyrosine-based inhibition motifs (ITIMs) and recruit phosphatases such as SHP-1 and SHIP upon ligand recognition. These events lead to the dephosphorylation of active components downstream of activating receptors counteracting NK cell activation. Tumor-associated NK cells often upregulate expression of inhibitory receptors that result in an enhanced threshold for NK cell activation. The network was generated using the Ingenuity Pathway Analysis (IPA) software (Ingenuity Systems, www.ingenuity.com)
Paper: Shaping of NK Cell Responses by the Tumor Microenvironment. Ana Stojanovic, et al. Cancer Microenviron. 2013 Aug;6(2):135-146. PMC3717064, F1
Pathway figure: NK cell activating and inhibitory receptors and their downstream signaling molecules
